OptFlux repository model iCce806: Pantothenate and CoA Biosynthesis
Organism: an organism that the file does not name
9 reactions and 7 genes.

- Acyl carrier protein + H2O => Apoprotein acyl carrier protein RHO + H+ + Pantetheine 4 phosphate in the cytosol. acyl carrier protein phosphodiesterase (EC 3.1.4.14), encoded by cce_4620.
- ATP + H+ + Pantetheine 4 phosphate <=> Dephospho CoA + Diphosphate in the cytosol. pantetheine phosphate adenylyltransferase (EC 2.7.7.3), encoded by cce_0878.
- ATP + Dephospho CoA => ADP + Coenzyme A + H+ in the cytosol. dephospho CoA kinase (EC 2.7.1.24), encoded by cce_3740.
- 3 Methyl 2 oxobutanoate + H2O + 5 10 Methylenetetrahydrofolate => 2 Dehydropantoate + 5 6 7 8 Tetrahydrofolate in the cytosol. 3 methyl 2 oxobutanoate hydroxymethyltransferase (EC 2.1.2.11), encoded by cce_0314.
- 2 Dehydropantoate + H+ + Nicotinamide adenine dinucleotide phosphate reduced => Nicotinamide adenine dinucleotide phosphate + R Pantoate in the cytosol. 2 dehydropantoate 2 reductase (EC 1.1.1.169), no gene assigned.
- beta Alanine + ATP + R Pantoate => AMP + H+ + R Pantothenate + Diphosphate in the cytosol. pantothenate_synthase (EC 6.3.2.1), encoded by cce_3686.
- ATP + R Pantothenate => D 4 Phosphopantothenate + ADP + H+ in the cytosol. pantothenate_kinase (EC 2.7.1.33), encoded by cce_3223.
- D 4 Phosphopantothenate + CTP + L Cysteine => N R 4 Phosphopantothenoyl L cysteine + CDP + H+ + Phosphate in the cytosol. phosphopantothenate cysteine ligase (EC 6.3.2.5), encoded by cce_2059.
- N R 4 Phosphopantothenoyl L cysteine + H+ => CO2 + Pantetheine 4 phosphate in the cytosol. phosphopantothenoylcysteine_decarboxylase (EC 4.1.1.36), encoded by cce_2059.